Diethyl Pyrocarbonate
Homo sapiens, Comparative Toxicogenomics Database, MeSH D004047

Diethyl Pyrocarbonate results in increased metabolism of protein:
- APOB (PMID 11304478)

Diethyl Pyrocarbonate results in decreased activity of protein:
- FUT8 (PMID 12770769)

Effects on cell and tissue processes:
- Diethyl Pyrocarbonate inhibits the reaction [Zinc results in increased ATP-activated inward rectifier potassium channel activity], in Embryo, Mammalian, Kidney, Epithelial Cells, Cell Line (PMID 15613469)
- Diethyl Pyrocarbonate results in decreased benzoate transport, in Caco-2 Cells (PMID 8140053)
- [Diethyl Pyrocarbonate results in decreased benzoate transport] which results in decreased uptake of Benzoic Acid, in Caco-2 Cells (PMID 8140053)
- [Hydroxychloroquine affects formate metabolic process] which results in increased abundance of Diethyl Pyrocarbonate, in Retinal Pigment Epithelium, Cell Line (PMID 32721430)
